Organism: Salmonella anatum

Member: Glucose-1-phosphate thymidylyltransferase, gene rmlA, UniProt P55254, EC 2.7.7.24
  dTTP + alpha-D-glucose 1-phosphate + H(+) = dTDP-alpha-D-glucose + diphosphate [RHEA:15225]
  Cofactors: Mg(2+)
Member: O-antigen chain rhamnosyltransferase WbaN, gene wbaN, UniProt Q54129, EC 2.4.1.377
  alpha-D-galactosyl-di-trans,octa-cis-undecaprenyl diphosphate + dTDP-beta-L-rhamnose => alpha-L-rhamnosyl-(1->3)-alpha-D-galactosyl-1-diphospho-di-trans,octa-cis-undecaprenol + dTDP + H(+) [RHEA:66952] PMID:7684736
  Function: Rhamnosyltransferase involved in the biosynthesis of the repeat unit of the lipopolysaccharide (LPS) O-antigen region (PubMed:7684736). Catalyzes the addition of a rhamnose to the galactosyl-undecaprenyl diphosphate intermediate (PubMed:7684736).
  Evidence for the pathway: experimental (PMID:7684736)

Pathway: LPS O-antigen biosynthesis (bacterial outer membrane biogenesis) in Salmonella anatum.
